CAZyme families that share one substrate:

AA17 (EC 1.14.99.-)
AA17 (EC 1.14.99.-)
CBM77
CBM95
CBM97
CE12 (EC 3.1.1.-)
CE12 (EC 3.1.1.86)
CE13 (EC 3.1.1.-)
CE19 (EC 3.1.1.11)
CE8 (EC 3.1.1.11)
GH105 (EC 3.2.1.-)
GH105 (EC 3.2.1.172)
GH106 (EC 3.2.1.174)
GH106 (EC 3.2.1.40)
GH127 (EC 3.2.1.-)
GH137 (EC 3.2.1.185)
GH138 (EC 3.2.1.173)
GH139 (EC 3.2.1.-)
GH140 (EC 3.2.1.-)
GH141 (EC 3.2.1.51)
GH142 (EC 3.2.1.185)
GH143 (EC 3.2.1.-)
GH173 (EC 3.2.1.23)
GH2 (EC 3.2.1.-)
GH2 (EC 3.2.1.-)
GH28 (EC 3.2.1.-)
GH28 (EC 3.2.1.15)
GH28 (EC 3.2.1.171)
GH28 (EC 3.2.1.173)
GH28 (EC 3.2.1.67)
GH28 (EC 3.2.1.82)
GH4 (EC 3.2.1.67)
GH78 (EC 3.2.1.174)
PL1 (EC 4.2.2.10)
PL1 (EC 4.2.2.2)
PL1 (EC 4.2.2.9)
PL10 (EC 4.2.2.2)
PL11 (EC 4.2.2.23)
PL11 (EC 4.2.2.24)
PL2 (EC 4.2.2.2)
PL2 (EC 4.2.2.9)
PL22 (EC 4.2.2.6)
PL26 (EC 4.2.2.24)
PL3 (EC 4.2.2.2)
PL4 (EC 4.2.2.23)
PL9 (EC 4.2.2.2)
PL9 (EC 4.2.2.23)
PL9 (EC 4.2.2.9)
GH2 (EC 3.2.1.-)
GH28 (EC 3.2.1.67)
GH28 (EC 3.2.1.82)
PL22 (EC 4.2.2.9)
PL27 (EC 4.2.2.28)
PL9 (EC 4.2.2.10)

Together, these records describe CAZyme families acting on pectin.